6q16 copy number variation
Homo sapiens pathway, WikiPathways WP5400
Classified as: Down syndrome; disease pathway; melanocortin system pathway; leptin system pathway

SIM1 is the only gene found in the region 6q12 (chr6:100,836,750-100,911,811). A deletion or loss of function results in developmental delay and neuropsyschiatric disorders as well as severe obesity. SIM1 is a transcription factor responsible for several processes in neurogenesis and is stimulated by the leptin-melanocortin pathway.

How the pathway is wired (the order is not curated; it follows the arrows of the diagram):
1. LEP binds LEPR
2. LEPR stimulates POMC (PMID 17196040)
3. POMC stimulates MC4R
4. MC4R stimulates SIM1 (PMID 17196040)
5. MC4R stimulates BDNF (PMID 17196040)
6. SIM1 binds ARNT (PMID 11782478, 9020169)
7. BDNF stimulates NTRK2 (PMID 17196040)
8. (INSR, GHSR, LEPR) -| NPY (PMID 17196040)
9. (INSR, GHSR, LEPR) stimulates AGRP (PMID 17196040)
10. AGRP -| MC4R (PMID 17196040)
11. INS binds INSR
12. INSR stimulates POMC (PMID 17196040)
13. GHRL binds GHSR

Members (14): NPY, ARNT, LEP, SIM1, GHRL, MC4R, POMC, BDNF, INSR, AGRP, GHSR, INS, NTRK2, LEPR

Linked pathways: Leptin / melanocortin pathway
References:
- Mutch DM et al. (2006) Unraveling the genetics of human obesity. PLoS Genet. PMID 17196040
- Woods SL et al. (2002) Differential activities of murine single minded 1 (SIM1) and SIM2 on a hypoxic response element. Cross-talk between basic helix-loop-helix/per-Arnt-Sim homology transcription factors. J Biol Chem. PMID 11782478
- Probst MR et al. (1997) Two murine homologs of the Drosophila single-minded protein that interact with the mouse aryl hydrocarbon receptor nuclear translocator protein. J Biol Chem. PMID 9020169